# urocanate reductase
KEGG ortholog K17363
Symbol: urdA
EC: 1.3.99.33

Reactions catalysed
  Dihydrourocanate + Acceptor <=> Urocanate + Reduced acceptor (R10330)

Pathways
  Histidine metabolism (map00340)

Functional classification
  Enzymes > 1. Oxidoreductases > 1.3  Acting on the CH-CH group of donors > 1.3.99  With unknown physiological acceptors > 1.3.99.33  urocanate reductase

Cross-references
  COG: COG1053

References
  Bogachev AV et al. Urocanate reductase: identification of a novel anaerobic respiratory pathway in Shewanella oneidensis MR-1. Mol Microbiol 86:1452-63 (2012) doi:10.1111/mmi.12067
  Koh A et al. Microbially Produced Imidazole Propionate Impairs Insulin Signaling through mTORC1. Cell 175:947-961.e17 (2018) doi:10.1016/j.cell.2018.09.055
